MNXR154035: 4.1.1.77-RXN

Reaction: CO2 (MNXM13) + 2-hydroxypenta-2,4-dienoic acid (MNXM733877) = 2-Hydroxymuconate (MNXM730248)
Not balanced or not checked.
Compounds:
- CO2 (MNXM13; chebi:16526), CO2, charge 0, SMILES O=C=O
- 2-hydroxypenta-2,4-dienoic acid (MNXM733877; chebi:18355), C5H6O3, charge 0, SMILES C=CC=C(O)C(=O)O
- 2-Hydroxymuconate (MNXM730248; biggM:2hmc)
EC numbers: 4.1.1.77 (2-oxo-3-hexenedioate decarboxylase)

The same reaction in each source database:
- BiGG 4OD_1 (4.1.1.77-RXN): CO2 CO2 + 2-Oxopent-4-enoate = H+ + 2-Hydroxymuconate
